Organism: Saccharomyces cerevisiae S288C
Location: Membrane; Multi-pass membrane protein
General function: Involved in transport
Specific function: High-affinity permease for arginine

## Metabolites
L-Arginine; hydron

## Gene Ontology
Component: cell part; membrane; membrane part; intrinsic to membrane; integral to membrane
Function: amine transmembrane transporter activity; amino acid transmembrane transporter activity; transporter activity; transmembrane transporter activity; active transmembrane transporter activity
Process: amine transport; amino acid transport; transmembrane transport; establishment of localization; transport

## References
PMID 3327612, PMID 3900064, PMID 9169868, PMID 10654085, PMID 15665377, PMID 17563356

Protein: Arginine permease (CAN1, YEL063C, UniProt P04817)